Organism: Mycolicibacterium paratuberculosis (strain ATCC BAA-968 / K-10) (Mycobacterium paratuberculosis)

Member: Glycerol-3-phosphate dehydrogenase [NAD(P)+] 1, gene gpsA1 (MAP_3020c), UniProt P61743, EC 1.1.1.94
  dihydroxyacetone phosphate + NADH + H(+) => sn-glycerol 3-phosphate + NAD(+) [RHEA:11092]
  dihydroxyacetone phosphate + NADPH + H(+) => sn-glycerol 3-phosphate + NADP(+) [RHEA:11096]
  Location: Cytoplasm
  Function: Catalyzes the reduction of the glycolytic intermediate dihydroxyacetone phosphate (DHAP) to sn-glycerol 3-phosphate (G3P), the key precursor for phospholipid synthesis.
  Evidence for the pathway: by sequence model
Member: Glycerol-3-phosphate dehydrogenase [NAD(P)+] 2, gene gpsA2 (MAP_4061c), UniProt P61744, EC 1.1.1.94
  dihydroxyacetone phosphate + NADH + H(+) => sn-glycerol 3-phosphate + NAD(+) [RHEA:11092]
  dihydroxyacetone phosphate + NADPH + H(+) => sn-glycerol 3-phosphate + NADP(+) [RHEA:11096]
  Location: Cytoplasm
  Function: Catalyzes the reduction of the glycolytic intermediate dihydroxyacetone phosphate (DHAP) to sn-glycerol 3-phosphate (G3P), the key precursor for phospholipid synthesis.
  Evidence for the pathway: by sequence model

Pathway: glycerophospholipid metabolism (membrane lipid metabolism) in Mycolicibacterium paratuberculosis (strain ATCC BAA-968 / K-10) (Mycobacterium paratuberculosis).
